Regulon: RbkR regulon
Species: Thermococcus gammatolerans EJ3
Database: RegPrecise 3
Biological process: Riboflavin biosynthesis
Effector: Flavin mononucleotide
Regulator family: [Other]
Regulator locus tag: TGAM_0914
Regulog: RbkR - Thermococcales
Regulator type: Transcription factor
Size: 4 genes in 1 operons
Method: comparative genomics reconstruction; positions are relative to the first gene's start codon

Regulated operons:
Operon ribD-ribE-ribBA-ribH
  Site: ATGTTCCAAAAACGGAACAA at 92 (score 6)
  ribD (TGAM_1254): Diaminohydroxyphosphoribosylaminopyrimidine deaminase (EC 3.5.4.26) / 5-amino-6-(5-phosphoribosylamino)uracil reductase (EC 1.1.1.193)
  ribE (TGAM_1255): Riboflavin synthase alpha chain (EC 2.5.1.9)
  ribBA (TGAM_1256): 3,4-dihydroxy-2-butanone 4-phosphate synthase / GTP cyclohydrolase II (EC 3.5.4.25)
  ribH (TGAM_1257): 6,7-dimethyl-8-ribityllumazine synthase (EC 2.5.1.9)
